COP9 signalosome complex
Organism: Mammalia
Source: CORUM 5.0

Subunits:
COPS2
COPS5
Cops8
GFER
GPS1